Organism: Homo sapiens

Regulation collected from pathway and interaction resources:
Binding partners, no direction known: ING4 [HINT, IntAct, Lit-BM-17; PMID 33961781, 20211142, 16387653, 26186194, 26496610]; ING5 [HINT, IntAct; PMID 33961781, 25416956]; PACSIN1 [SPIKE; PMID 20936779]

Intercellular roles and location: intracellular

Target: JADE2
Identifier: Q9NQC1
Protein name: E3 ubiquitin-protein ligase Jade-2